S1P induced changes in epithelial ovarian cancer proteolysis, invasion, and attachment care mediated by Gi and Rac
S1P induced changes in epithelial ovarian cancer proteolysis, invasion, and attachment care mediated by Gi and Rac. Kathleen M. Devine, et al. Gynecol Oncol. ;110(2):237-245. PMC3984540, Figure 6

Low concentration S1P enhances invasion through activation of uPA and MMP2 via Gi and Rac. Low concentration S1P also leads to Gi dependent clustering of N-cadherin. Baseline invasion of cells in the absence of S1P is inhibited through a Gi pathway. High concentration S1P enhances this inhibition.

Possible Homo sapiens genes, matched automatically to the figure's text: CDH2, RHO, MMP2
